Androgen biosynthetic process 2 (Mouse)
GO-CAM causal activity model. Organism: Mus musculus.

Activities:
1. steroid Delta-isomerase activity, enabled by Hsd3b1 [direct assay: PMID 1924345]
   pregn-5-ene-3,20-dione => progesterone
   occurs in: endoplasmic reticulum [PMID 7608280]
   is causally upstream of step 2 (Cyp17a1 steroid 17-alpha-monooxygenase activity)

2. steroid 17-alpha-monooxygenase activity, enabled by Cyp17a1 [direct assay, mutant phenotype: PMID 15169901, PMID 36640554, PMID 6090441]
   hydron + dioxygen + progesterone + NADPH(4-) => water + 17alpha-hydroxyprogesterone + NADP(3-)
   occurs in: endoplasmic reticulum [PMID 26819663]
   part of: androgen biosynthetic process [PMID 15169901, PMID 6090441]
   provides input for step 3 (Cyp17a1 steroid 17-alpha-monooxygenase activity)

3. steroid 17-alpha-monooxygenase activity, enabled by Cyp17a1 [direct assay, mutant phenotype: PMID 15169901, PMID 36640554, PMID 6090441]
   hydron + dioxygen + 17alpha-hydroxyprogesterone + NADPH(4-) => acetaldehyde + water + androst-4-ene-3,17-dione + NADP(3-)
   occurs in: endoplasmic reticulum [PMID 26819663]
   part of: androgen biosynthetic process [PMID 15169901, PMID 6090441]
   provides input for step 4 (Hsd17b3 testosterone dehydrogenase (NADP+) activity)

4. testosterone dehydrogenase (NADP+) activity, enabled by Hsd17b3 [mutant phenotype: PMID 32557858]
   hydron + androst-4-ene-3,17-dione + NADPH(4-) => testosterone + NADP(3-)
   occurs in: endoplasmic reticulum [PMID 23183177]
   part of: androgen biosynthetic process [PMID 32557858]
   provides input for step 6 (Srd5a1 3-oxo-5-alpha-steroid 4-dehydrogenase activity); step 5 (Srd5a2 3-oxo-5-alpha-steroid 4-dehydrogenase activity)

5. 3-oxo-5-alpha-steroid 4-dehydrogenase activity, enabled by Srd5a2 [mutant phenotype: PMID 15249131]
   hydron + testosterone + NADPH(4-) => 17beta-hydroxy-5alpha-androstan-3-one + NADP(3-)
   occurs in: endoplasmic reticulum [PMID 29082129]
   part of: androgen biosynthetic process [PMID 15249131]

6. 3-oxo-5-alpha-steroid 4-dehydrogenase activity, enabled by Srd5a1 [mutant phenotype: PMID 15249131]
   hydron + testosterone + NADPH(4-) => 17beta-hydroxy-5alpha-androstan-3-one + NADP(3-)
   occurs in: endoplasmic reticulum [PMID 29082129]
   part of: androgen biosynthetic process [PMID 15249131]
   provides input for step 7 (Akr1c14 steroid dehydrogenase activity, acting on the CH-OH group of donors, NAD or NADP as acceptor)

7. steroid dehydrogenase activity, acting on the CH-OH group of donors, NAD or NADP as acceptor, enabled by Akr1c14 [sequence orthology: PMID 10803568]
   17beta-hydroxy-5alpha-androstan-3-one => androstane-3alpha,17beta-diol
   occurs in: cytosol [PMID 10803568]
   part of: androgen biosynthetic process [PMID 10803568]

Gene products: Akr1c14, Cyp17a1, Hsd17b3, Hsd3b1, Srd5a1, Srd5a2